Automatic matches of the figure's words to Homo sapiens gene names (unchecked): IL21R, IL7R, IL23R, SOCS1, SOCS3, STAT3, RORC, RORA, FOXP3

Caption: (A) Stat5 signaling from cytokines that use γc is essential for T cell development. Mice or humans lacking key components of this pathway (γc, Jak3, Stat5) fail to develop T cells. (B) Stat5 signaling controls the development of FoxP3-positive T regs. (C) Stat3 is crucial to the development and function of Th17 cells. IL-23 and IL-6 enforce Th17 development via the direct or indirect induction of Rorc and Rora expression. Stat3 also regulates the expression of IL-17-encoding genes and Il21, which acts in an autocrine/paracrine way to regulate Th17 cells. Socs3 is an important inhibitor of cytokines that use gp130 (IL-23R and IL-6R) while Socs1 is anticipated to inhibit any cytokines that use γc (IL-7, IL-21 as shown).
Paper: Cytokine signaling modules in inflammatory responses. John J. O’Shea, et al. Immunity. ;28(4):477-487. PMC2782488, Figure 1
Pathway figure: Cytokine signaling modules in inflammatory responses.
